One subsystem of Sco-GEM, a genome-scale metabolic model of Streptomyces coelicolor A3(2): 2 reactions and 2 genes.
The model file names no subsystems; reactions are grouped by the subsystem or pathway that their identifiers have in BiGG, VMH, KEGG or MetaCyc, so a group may be only a fragment of its pathway.

1. geranyl diphosphate 2-C-methyltransferase, EC 2.1.1.255
   S-Adenosyl-L-methionine + Geranyl diphosphate => (E)-2-methylgeranyldiphosphate + S-Adenosyl-L-homocysteine + H+  (cytoplasm)
   Genes: G_SCO7701 [SCO7701]
   Rhea 32522; MetaNetX MNXR113337

2. 2-methylisoborneol synthase, EC 4.2.3.118
   (E)-2-methylgeranyldiphosphate + H2O => 2-methylisoborneol + Diphosphate  (cytoplasm)
   Genes: G_SCO7700 [SCO7700]
   Rhea 32574; MetaNetX MNXR113366

Subsystem: 2-methylisoborneol biosynthesis